# Interleukin-20 receptor-ligand type 2 complex
Organism: Homo sapiens
Complex Portal accession: CPX-10261
Also called: ZCYTO10-IL22RA1-IL20RB complex; IL20-IL22RA1-DIRS1 complex; IL20-IL22R-IL20RB complex
Assembly: Heterotrimer

Pleiotropic cytokine-receptor complex which plays a role in regulating tissue inflammation, angiogenesis, hemopoiesis, and epidermal cell and keratinocyte differentiation The bioactive complex is primarily formed through crosstalk between IL20 cytokine producing immune cells and receptor complex expressing epthelial cells. Complex formation results in the transphosphorylation of JAK1 and TYK2, which in turn leads to the phosphorylation and activation of transcription factors STAT3 which subsequently translocates into the nucleus where it induces the transcription of target genes. The restricted expression pattern of the receptors which bind IL20 subfamily of cytokines (IL19, IL20, IL22, IL24 and IL26) determines their unique biology and distinguishes them from the larger family of IL10 members. This also underlies their complex role in the pathophysiology of diseases such as IBD, where IL22RA1 and IL22 (Q9GZX6) are implicated but IL20 is not.

Properties: IL20 mediates its effects through both a type 1 complex (CPX-10241), as well as a type 2 complex (this complex).

Gene Ontology: cytokine-mediated signaling pathway (GO:0019221); cytokine receptor activity (GO:0004896); interleukin-20 receptor complex (GO:0030876)

Components:
1. IL20RB (Interleukin-20 receptor subunit beta, UniProt Q6UXL0), 1 copy
2. IL22RA1 (Interleukin-22 receptor subunit alpha-1, UniProt Q8N6P7), 1 copy
3. IL20 processed chain (Interleukin-20, UniProt Q9NYY1-PRO_0000015381), 1 copy

Reactome: R-HSA-9009224
Evidence: physical interaction evidence used in manual assertion (ECO:0000353); intact:EBI-14023383
References: PMID 30260500, PMID 22802649, PMID 20864382